Biosynthesis of bromophene, bistribromopyrrole, pentabromopseudilin in Marinomonas mediterranea MMB-1

Organism: Marinomonas mediterranea MMB-1 (NCBI taxon 717774)
Biosynthetic class: other
Locus: NC_015276.1, positions 4521275-4533494
Annotation: completeness unknown, quality questionable.

Compounds
bromophene: C12H6Br4O2, 501.7060 Da; SMILES C1=C(C=C(C(=C1C2=C(C(=CC(=C2)Br)Br)O)O)Br)Br; bioactivity: cytotoxic; database ids pubchem:30891
bistribromopyrrole: C8H2Br6N2, 605.5257 Da; SMILES C1(=C(C(=C(N1)Br)Br)Br)C2=C(C(=C(N2)Br)Br)Br; bioactivity: cytotoxic; database ids pubchem:23426790
pentabromopseudilin: C10H4Br5NO, 552.6169 Da; SMILES C1=C(C=C(C(=C1C2=C(C(=C(N2)Br)Br)Br)O)Br)Br; bioactivity: cytotoxic; database ids pubchem:324093

Genes, in cluster order
MARME_RS20525 (WP_013663187.1; 417 aa, - strand): FAD-dependent oxidoreductase. predicted role: biosynthetic, additional; domains Pyr_redox_2
MARME_RS20530 (WP_013663188.1; 106 aa, - strand): 2Fe-2S iron-sulfur cluster-binding protein
MARME_RS20535 (WP_013663189.1; 192 aa, - strand): carboxymuconolactone decarboxylase family protein
MARME_RS20540 (WP_013663190.1; 376 aa, + strand): alpha/beta fold hydrolase. predicted role: biosynthetic, additional; domain order PP-binding
MARME_RS20545 (WP_013663191.1; 410 aa, + strand): NAD(P)/FAD-dependent oxidoreductase. predicted role: biosynthetic, additional; domains Pyr_redox_2, Trp_halogenase; EC 1.-.-.-
MARME_RS20550 (WP_013663192.1; 292 aa, + strand): sulfite exporter TauE/SafE family protein
MARME_RS20555 (WP_013663193.1; 380 aa, + strand): acyl-CoA dehydrogenase family protein. predicted role: biosynthetic, additional; domains Acyl-CoA_dh_N, Acyl-CoA_dh_M, Acyl-CoA_dh_1
MARME_RS20560 (WP_013663194.1; 509 aa, + strand): amino acid adenylation domain-containing protein. predicted role: biosynthetic, additional; domain order AMP-binding
MARME_RS20565 (WP_013663195.1; 516 aa, + strand): NAD(P)-binding domain-containing protein. predicted role: biosynthetic; domains FMO-like, Pyr_redox_2
MARME_RS20570 (WP_013663196.1; 209 aa, + strand): chorismate pyruvate-lyase family protein. predicted role: biosynthetic; domains DUF98
MARME_RS20575 (WP_013663197.1; 495 aa, + strand): cytochrome P450. predicted role: biosynthetic; domains p450

References: PMID 24974229